negative regulation of inflammation enabled by il13 Dre, 1l4 Dre, and 1l10 Dre
Organism: Danio rerio
Type: Gene Ontology causal activity model
Gene products: il10, il13, il4

Activities:
1. activity of il13 [genetic interaction, mutant phenotype: PMID 32641385]
   is causally upstream of or within negative regulation of inflammatory response [genetic interaction, mutant phenotype: PMID 32641385]
2. activity of il4 [genetic interaction, mutant phenotype: PMID 32641385]
   is causally upstream of or within negative regulation of inflammatory response [genetic interaction, mutant phenotype: PMID 32641385]
3. activity of il10 [mutant phenotype: PMID 32641385]
   is causally upstream of or within negative regulation of inflammatory response [mutant phenotype: PMID 32641385]